Compound: Cannabielsoin
KEGG compound C20218
Also called: Cannabielsoin A; CBE

Properties
  Formula: C21H30O3
  Exact mass: 330.2195
  Mol weight: 330.46

Classification
  Lipids > PK  Polyketides > PK13 Aromatic polyketides > PK1312 Other aromatic polyketides
  Phytochemical compounds > Polyketides > Others > Cannabinoids

Cross-references
  CAS: 52025-76-0
  PubChem: 163311961
